Causal activity model. Organism: Mus musculus.

1. activity of Gm17266 [no data found: GO_REF:0000015]
Other statements:
- Gm17266 (active in cellular_component) [no data found: GO_REF:0000015]

Gene products: Gm17266

Model: Gm17266 (MGI:MGI:4936900)